A KEGG ortholog group

Functional classification:
KEGG Orthology (KO) > Brite Hierarchies > Protein families: genetic information processing > Ubiquitin system
Ubiquitin system > Ubiquitin ligases (E3) > Multi subunit Ring-finger type E3 > SCF complex > Target recognizing subunit (F-box)

Name of this ortholog: F-box and leucine-rich repeat protein 6
KEGG ortholog K10272
Symbol: FBXL6

Genes in model organisms:
Homo sapiens (human): FBXL6
Mus musculus (house mouse): Fbxl6
Drosophila melanogaster (fruit fly): Fbl6
Rattus norvegicus (rat): Fbxl6
Danio rerio (zebrafish): fbxl6

References:
Roukens MG et al. Downregulation of vertebrate Tel (ETV6) and Drosophila Yan is facilitated by an evolutionarily conserved mechanism of F-box-mediated ubiquitination. Mol Cell Biol 28:4394-406 (2008) doi:10.1128/MCB.01914-07
